# CDKL3
Organism: Homo sapiens
Identifier: Q8IVW4
Protein name: Cyclin-dependent kinase-like 3

Regulation collected from pathway and interaction resources:
Signalling regulators without a cited paper, each activates CDKL3: RIPK2 [Wang]
Binding partners, no direction known: APP [HINT, InnateDB; PMID 21244100, 21832049]; FXR2 [HuRI, IntAct; PMID 25416956, 31515488, 32296183]; MTUS2 [HuRI, IntAct; PMID 31515488, 32296183]; TRIM27 [HuRI, IntAct; PMID 25416956, 32296183]; ZBTB8A [HuRI, IntAct; PMID 25416956, 32296183]

Intercellular roles and location: intracellular, receptor